MNXR203831: reaction in the MetaNetX namespace

Reaction: CO2 (MNXM13) + glycine (MNXM29) + NH4(+) (MNXM729302) = 2 H(+) (MNXM1) + N-carbamoylglycine (MNXM8915) + H2O (WATER)
Mass and charge balanced.
Compounds:
- CO2 (MNXM13; chebi:16526), CO2, charge 0, SMILES O=C=O
- glycine (MNXM29; chebi:57305), C2H5NO2, charge 0, SMILES [NH3+]CC(=O)[O-]
- NH4(+) (MNXM729302; chebi:28938), H4N, charge 1, SMILES [H][N+]([H])([H])[H]
- H(+) (MNXM1; mnx:PROTON), H, charge 1, SMILES [H+]
- N-carbamoylglycine (MNXM8915; chebi:233552), C3H5N2O3, charge -1, SMILES NC(=O)NCC(=O)[O-]
- H2O (WATER; mnx:WATER), H2O, charge 0, SMILES [H]O[H]

The same reaction in each source database:
- Rhea 84015: N-carbamoylglycine + H2O + 2 H(+) = glycine + NH4(+) + CO2
